EC 2.3.2.15: glutathione gamma-glutamylcysteinyltransferase (BRENDA) (part 3 of 4)
Reaction: glutathione + [Glu(-Cys)]n-Gly = Gly + [Glu(-Cys)]n+1-Gly

Protein in Euglena gracilis: A0A075TCK5 [Garcia-Garcia 2014]
Substrates and products in Euglena gracilis: Cd2+-bis-glutathionate + [Glu(-Cys)]n-Gly -> ? [Garcia-Garcia 2014]; metal-bis-glutathionate + [Glu(-Cys)]n-Gly -> ? (Zn2+-bis-glutathionate is the best cosubstrate. The order of preference for the Me-GS2 substrate is Zn2+ > Cd2+ > Mn2+ > As5+ > As3+ > Cu2+ > Ag+) [Garcia-Garcia 2014]; the enzyme does not use gamma-glutamylcysteine or phytochelatin2 as substrate [Garcia-Garcia 2014]; Zn2+-bis-glutathionate + [Glu(-Cys)]n-Gly -> ? (Zn2+-bis-glutathionate is the best cosubstrate) [Garcia-Garcia 2014]
Metals and ions in Euglena gracilis: Cd2+ (required) [Garcia-Garcia 2014]; Zn2+ (required) [Garcia-Garcia 2014]
Inhibitors (-) in Euglena gracilis: EGTA [Garcia-Garcia 2014]
KM in Euglena gracilis: 0.0015 mM for Cd2+-bis-glutathionate (in the presence of 0.02 mM GSH, at pH 8.0, temperature not specified in the publication) [Garcia-Garcia 2014]; 0.0016 mM for Zn2+-bis-glutathionate (in the presence of 0.02 mM GSH, at pH 8.0, temperature not specified in the publication) [Garcia-Garcia 2014]; 0.0018 mM for Zn2+-bis-glutathionate (in the presence of 0.04 mM GSH, at pH 8.0, temperature not specified in the publication) [Garcia-Garcia 2014]; 0.0025 mM for Cd2+-bis-glutathionate (in the presence of 0.04 mM GSH, at pH 8.0, temperature not specified in the publication) [Garcia-Garcia 2014]
Function in Euglena gracilis: physiological function (the enzyme confers resistance on Cd2+ stress) [Garcia-Garcia 2014]
Subunits in Euglena gracilis: monomer [Garcia-Garcia 2014]
Cloning in Euglena gracilis: expressed in Escherichia coli BL21(DE3) cells [Garcia-Garcia 2014]
Purification in Euglena gracilis: Talon metal affinity resin column chromatography, and gel filtration [Garcia-Garcia 2014]
Names used in Euglena gracilis: PCS [Garcia-Garcia 2014]; phytochelatin synthase [Garcia-Garcia 2014]

Protein in Solanum lycopersicum: tomato, strain Mill. cv. VFNT-Cherry [Chen 1997]
Substrates and products in Solanum lycopersicum: glutathione + [Glu(-Cys)]n-Gly -> Gly + [Glu(-Cys)]n+1-Gly [Chen 1997]
Metals and ions in Solanum lycopersicum: Ag+ (activation) [Chen 1997]; Au+ (activation) [Chen 1997]; Cd2+ (activation) [Chen 1997]; Cd2+ (best at 0.5 mM) [Chen 1997]; Cu2+ (activation) [Chen 1997]; Fe2+ (activation) [Chen 1997]; Hg2+ (activation) [Chen 1997]; Pb2+ (activation) [Chen 1997]; Zn2+ (activation) [Chen 1997]
KM in Solanum lycopersicum: 7.7 mM for glutathione [Chen 1997]
Specific activity in Solanum lycopersicum: 0.0055 µmol/min/mg [Chen 1997]
Source tissue in Solanum lycopersicum: root [Chen 1997]; stem [Chen 1997]
pH optimum in Solanum lycopersicum: 8 (half maximal activity at pH 6.2 and 9.2) [Chen 1997]
Temperature optimum in Solanum lycopersicum: 35 °C [Chen 1997]

Protein in Oryza sativa Indica Group: A0A1B2LVE0, PCS1 (Q8GZR3) [Das 2017]
Function in Oryza sativa Indica Group: evolution (the two CDSs of OsPCS1 and OsPCS2 show 72% sequence identity at the nucleotide level, whereas the two proteins share overall 62.1% amino acid sequence identity. Moreover, both the intron sizes and nucleotide sequences are found to be highly differing between OsPCS1 and OsPCS2. Alignment of the deduced OsPCS1 and OsPCS2 polypeptides indicate the presence of N-terminal Phytochelatin (pfam05023) domain with high sequence identity (80.7%) including the conserved catalytic triad of Cys (C), His (H) and Asp (D). On the other hand, the C-terminal Phytochelatin_C (pfam09328) domain show moderate identity (57.68%) between these two polypeptides) [Das 2017]; malfunction (RNAi-mediated grain-specific silencing of OsPCS decreases cadmium accumulation in rice grain) [Das 2017]; physiological function (the OsPCS2 exhibits root- and shoot-specific differential ratios of alternatively spliced transcripts in Oryza sativa subsp. indica rice under Cd stress, and plays role in Cd and As stress tolerance and accumulation) [Das 2017]
Expression in Oryza sativa Indica Group: up-regulated (in the developing rice seeds, the Cd exposure significantly upregulates the transcript levels of OsPCS1 (2.5fold). Analysis of the qRT-PCR revealed that the transcript levels of both OsPCS1 and OsPCS2a decreased drastically even after exposure to Cd stress) [Das 2017]; up-regulated (the two transcript isoforms (OsPCS2a and OsPCS2b) of OsPCS2 gene demonstrate contrasting expression pattern upon Cd stress. The OsPCS2a mRNA level remains almost unaltered in case of the root tissues, but profoundly increased (2.5-15.6folds) between 3 and 72 h in shoot tissues. On the other hand, the amount of OsPCS2b transcript is significantly enhanced with maximum expression maintained between 12 and 72 h in roots, but is significantly downregulated in shoots until 72 h, when its expression rapidly increased to about 4.5fold upon Cd treatment. In the developing rice seeds, the Cd exposure significantly upregulates the transcript levels of OsPCS2a (about 6fold), whereas the mRNA level of OsPCS2b is reduced by about 25%. Analysis of the qRT-PCR revealed that the transcript levels of both OsPCS1 and OsPCS2a decreased drastically even after exposure to Cd stress) [Das 2017]
Source tissue in Oryza sativa Indica Group: root- and shoot-specific differential ratios of alternatively spliced OsPCS2a and OsPCS2b transcript expressions are observed under cadmium stress. OsPCS1 is synthesized in roots, shoots and developing seeds [Das 2017]; root- and shoot-specific differential ratios of alternatively spliced OsPCS2a and OsPCS2b transcript expressions are observed under cadmium stress. OsPCS2a and OsPCS2b are synthesized in roots, shoots and developing seeds, albeit at different level [Das 2017]; root [Das 2017]; seed [Das 2017]; shoot [Das 2017]
Variants in Oryza sativa Indica Group: analysis of the transgenic rice lines grown under metal(loid) stress revealed almost complete absence of both OsPCS1 and OsPCS2 transcripts in the developing seeds couples with the significant reduction in the content of Cd (about 51%) and As (about 35%) in grains compared with the non-transgenic plant. Taken together, the findings indicate towards a crucial role played by the tissue-specific alternative splicing and relative abundance of the OsPCS2 gene during heavy metal(loid) stress mitigation in rice plant [Das 2017]
Cloning in Oryza sativa Indica Group: gene PCS2, DNA and amino acid sequence determination and analysis, chromosome 6, genomic organization of OsPCS1 constitutes 5 exons separated by 4 introns, whereas that of OsPCS2 indicates the presence of 6 exons interrupted by 5 introns. Quantitative RT-PCR expression analysis. Among the two PCS genes, OsPCS1 and OsPCS2 in indica rice cultivar, the OsPCS2 produces an alternatively spliced OsPCS2b transcript that bears the unusual premature termination codon besides the canonically spliced OsPCS2a transcript. Root- and shoot-specific differential ratios of alternatively spliced OsPCS2a and OsPCS2b transcript expressions are observed under cadmium stress, recombinant expression in Saccharomyces cerevisiae cells transformed with OsPCS2a exhibits increased cadmium and arsenic tolerance and accumulation, unlike the OsPCS2b transformed yeast cells [Das 2017]
Names used in Oryza sativa Indica Group: OsPCS1 [Das 2017]; OsPCS2 [Das 2017]; phytochelatin synthase 1 [Das 2017]; phytochelatin synthase 2 [Das 2017]

Protein in Nicotiana tabacum: cv. Bright Yellow-2 [Nakazawa 2002]
Substrates and products in Nicotiana tabacum: glutathione + [Glu(-Cys)]n-Gly -> Gly + [Glu(-Cys)]n+1-Gly [Nakazawa 2002]
Metals and ions in Nicotiana tabacum: Ag+ (activation) [Nakazawa 2002]; Cd2+ (activation) [Nakazawa 2002]; Cd2+ (best at 0.05 mM) [Nakazawa 2002]; Cu2+ (activation) [Nakazawa 2002]; Hg2+ (activation) [Nakazawa 2002]; Pb2+ (activation) [Nakazawa 2002]; Zn2+ (activation) [Nakazawa 2002]
KM in Nicotiana tabacum: 8.6 mM for glutathione [Nakazawa 2002]
pH optimum in Nicotiana tabacum: 8 [Nakazawa 2002]
Temperature optimum in Nicotiana tabacum: 35 °C [Nakazawa 2002]
pH stability in Nicotiana tabacum: 7.5 (most stable) [Nakazawa 2002]
Thermal stability in Nicotiana tabacum: 4 °C (50% activity after 6 h) [Nakazawa 2002]; 35 °C (50% activity after 0.5 h) [Nakazawa 2002]
Stability in Nicotiana tabacum: at 30% glycerol,m/v, stability enhancement [Nakazawa 2002]

Protein in Leptodictyum riparium: studied in [Bellini 2020]
Natural substrates and products in Leptodictyum riparium: glutathione + [Glu(-Cys)]n-Gly -> Gly + [Glu(-Cys)]n+1-Gly [Bellini 2020]
Metals and ions in Leptodictyum riparium: Cd2+ (activates the enzyme at 0.036-0.36 mM about 4-9fold. PCS activation is self-regulated, because its product poly(4-glutamyl-cysteinyl)glycine chelates Cd2+, and the reaction stops when free Cd2+ ions are no longer available. Cd2+ also activates the enzymes peptidase activity. Presence of PC2, PC3, and PC4 oligomers is evident in extracts from gametophytes exposed to Cd2+ for 7 days, determined by HPLC-ESI-MS-MS analysis) [Bellini 2020]; Cu2+ (activates the enzymes peptidase activity) [Bellini 2020]; Zn2+ (activates the enzymes peptidase activity) [Bellini 2020]
Function in Leptodictyum riparium: the cosmopolitan moss Leptodictyum riparium (Bryophyta) can accumulate, and seemingly tolerate, very high concentrations of toxic metals, including Cd. Leptodictyum riparium performs little Cd immobilization at the cell wall level, and therefore the metal enters the cytosol rather easily [Bellini 2020]; physiological function (in plant cells, Cd ions are highly noxious even at low concentrations, with subsequent severe negative effects. Activation of phytochelatin synthase (PCS) and glutathione-S-transferase, but minimally phytochelatin synthesis, play a role to counteract Cd toxicity in Leptodictyum riparium, for minimizing the cellular damage caused by the metal. The highest Cd concentrations activates the formation of gamma-glutamyl-cysteinyl-bimane (GS-bimane) in the cytosol, possibly catalyzed by the peptidase activity of phytochelatin synthase. PCS activation is self-regulated, because its product poly(4-glutamyl-cysteinyl)glycine (PCn) chelates Cd, and the reaction stops when free Cd2+ ions are no longer available. Besides being a gamma-EC transpeptidase, PCS is also a cysteine peptidase that may regulate the cytosolic catabolism of gamma-glutamyl-cysteinyl (GS)-conjugates. In this case, GS-conjugates with MCB (GS-bimane) can be cleaved into gamma-gamma-glutamyl-cysteine and glycine, a reaction stimulated by some metals, particularly Cd, Zn, and Cu) [Bellini 2020]
Localisation in Leptodictyum riparium: cytosol [Bellini 2020]
Source tissue in Leptodictyum riparium: gametophyte [Bellini 2020]; the enzyme is constitutively expressed [Bellini 2020]
pH optimum in Leptodictyum riparium: 8 (assay at) [Bellini 2020]
Temperature optimum in Leptodictyum riparium: 35 °C (assay at) [Bellini 2020]
Names used in Leptodictyum riparium: gamma-EC dipeptidyl(trans)peptidase [Bellini 2020]; PCS [Bellini 2020]; phytochelatin synthase [Bellini 2020]

Protein in Oryza sativa: studied in [Park 2019]
Expression in Oryza sativa: up-regulated (expression of PCS15 is induced by Cd2+ and As5+ ions) [Park 2019]; up-regulated (expression of PCS5 is induced by Cd2+ and As5+ ions) [Park 2019]
Localisation in Oryza sativa: cytosol [Park 2019]
Source tissue in Oryza sativa: cell suspension culture [Park 2019]; PCS15 expression pattern in rice, overview [Park 2019]; root [Park 2019]
Cloning in Oryza sativa: gene PCS15, DNA and amino acid sequence determinataion and analysis, RT-PCR expression analysis, recombinant expression in Saccharomyces cerevisiae ycf1 mutant (DELTAycf1) cells (DTY167) confers Cd resistance. The growth of OsPCS15-transformed DELTAycf1 cells is similar to that of empty vector-transformed wild-type and DELTAycf1 cells. Recombinant overexpression of GFP-tagged enzyme PCS15 in Arabidopsis thaliana under control of the CaMV 35S promoter leading to increasing Cd2+ concentrations. Root growth in OsPCS15 transgenic plants is reduced by approximately 26% following treatment with 0.05-0.07 mM CdCl2. In contrast, ectopic expression of PCS15 increases the sensitivity to Cd in Arabidopsis thaliana [Park 2019]; gene PCS5, DNA and amino acid sequence determinataion and analysis, RT-PCR expression analysis, recombinant expression in Saccharomyces cerevisiae ycf1 mutant (DELTAycf1) cells (DTY167) confers Cd resistance. The growth of OsPCS5-transformed DELTAycf1 cells is similar to that of empty vector-transformed wild-type and DELTAycf1 cells. Recombinant overexpression of GFP-tagged enzyme PCS5 in Arabidopsis thaliana under control of the CaMV 35S promoter leading to increasing Cd2+ concentrations. Root growth in OsPCS5 transgenic plants is reduced by approximately 33% following treatment with 0.05-0.07 mM CdCl2. In contrast, ectopic expression of PCS5 increases the sensitivity to Cd in Arabidopsis thaliana [Park 2019]
Names used in Oryza sativa: OsPCS15 [Park 2019]; OsPCS5 [Park 2019]; PCS [Park 2019]; PCS15 [Park 2019]; PCS5 [Park 2019]; phytochelatin synthase [Park 2019]

Protein in Pyrus betulifolia: PCS1 (H2DFA2) (isoform PCS1; birch-leaf pear) [Chang 2012]
Substrates and products in Pyrus betulifolia: glutathione + [Glu(-Cys)]n-Gly -> Gly + [Glu(-Cys)]n+1-Gly [Chang 2012]
Expression in Pyrus betulifolia: down-regulated (L-buthionine-sulfoximine can inhibit isoform PCS1 expression in roots, stems and leaves) [Chang 2012]; up-regulated (after 24 h of exposure to 0.02 mM CdSO4, CuSO4 or ZnSO4, isoform PCS1 expression increases significantly. The increases in roots are in order of 4.34fold, 0.26fold or 2.82fold after exposure to CdSO4, CuSO4 or ZnSO4, respectively. Reduced L-glutathione stimulates isoform PCS1 expression in roots, stems and leaves (1.45-2.85fold)) [Chang 2012]
Source tissue in Pyrus betulifolia: leaf [Chang 2012]; root (isoform PCS1 expression levels are higher in roots than in leaves and stems) [Chang 2012]; seedling (isoform PCS1 has a very low basal expression level in untreated whole seedlings) [Chang 2012]; stem [Chang 2012]
Subunits in Pyrus betulifolia: x * 55000, calculated from amino acid sequence [Chang 2012]
Molecular weight in Pyrus betulifolia: 55000 Da (x * 55000, calculated from amino acid sequence) [Chang 2012]
pI in Pyrus betulifolia: 9.4 (calculated from amino acid sequence) [Chang 2012]
Names used in Pyrus betulifolia: gamma-glutamylcysteine transpeptidase [Chang 2012]; PCS1 [Chang 2012]; phytochelatin synthase [Chang 2012]

Protein in Caenorhabditis elegans: studied in [Clemens 2001, Wojas 2008]; pcs-1 (G5ECE4) [Vatamaniuk 2001]
Natural substrates and products in Caenorhabditis elegans: glutathione + [Glu(-Cys)]n-Gly -> Gly + [Glu(-Cys)]n+1-Gly (critical for heavy metal tolerance) [Vatamaniuk 2001]; glutathione + [Glu(-Cys)]n-Gly -> Gly + [Glu(-Cys)]n+1-Gly [Wojas 2008]
Substrates and products in Caenorhabditis elegans: glutathione + [Glu(-Cys)]n-Gly -> Gly + [Glu(-Cys)]n+1-Gly [Clemens 2001]
Metals and ions in Caenorhabditis elegans: Cd2+ [Wojas 2008]
pH optimum in Caenorhabditis elegans: 8 (activity assay) [Wojas 2008]
Temperature optimum in Caenorhabditis elegans: 35 °C (activity assay) [Wojas 2008]
Cloning in Caenorhabditis elegans: expressed in Schizosaccharomyces pombe strain SP27, a phytochelatin synthase knockout strain [Clemens 2001]; transformed into Saccharomyces cerevisiae strain DTY67, hypersensitive to Cd2+-stress [Vatamaniuk 2001]; into the binary plasmid vector pCB302 for introducing into Agrobacterium GV3101 strain, tobacco plants are transformed by the standard leaf disc method [Wojas 2008]
Names used in Caenorhabditis elegans: CePCS [Wojas 2008]; phytochelatin synthase [Wojas 2008]

Protein in Brassica juncea: L. cv. Vitasso [Heiss 2003]
Natural substrates and products in Brassica juncea: despite constitutive expression of the enzyme during most stages of plant development, Brassica juncea may react to prolonged exposure to Cd2+ with an increase of phytochelatin synthase protein in leaves [Heiss 2003]
Source tissue in Brassica juncea: internode [Heiss 2003]; leaf (young, growing leaves, middle, fully expanded leaves or old, senescing leaves. Despite constitutive expression of the enzyme during most stages of plant development, Brassica juncea may react to prolonged exposure to CD2+ with an increase of phytochelatin synthase protein in leaves) [Heiss 2003]; high expression in vascular tissues [Heiss 2003]; petiole [Heiss 2003]; root [Heiss 2003]; seedling [Heiss 2003]
Cloning in Brassica juncea: BjPCS1 is expressed in Escherichia coli [Heiss 2003]
Names used in Brassica juncea: BjPCS1 [Heiss 2003]; phytochelatin synthase [Heiss 2003]

Protein in Chlamydomonas acidophila: collected from water samples taken in 2010 at the CEM station of Rio Tinto (SW Spain) [Olsson 2017]
Function in Chlamydomonas acidophila: evolution (genes encoding phytochelatin synthases have been found in all vascular plants as well as some algae, fungi, diatoms and invertebrates. Horizontal gene transfer of phytochelatin synthases from bacteria to extremophilic green algae. A detailed phylogenetic analysis gives insight into the complicated evolutionary history of PCS genes and provides evidence for multiple horizontal gene transfer events from bacteria to eukaryotes within the gene family. A separate subgroup containing PCS-like genes within the PCS gene family is not supported since the PCS genes are monophyletic only when the PCS-like genes are included. Genotyping, overview) [Olsson 2017]; physiological function (phytochelatins (PCs) mediate high-affinity binding and contribute to detoxification of heavy metal ions and metalloids, such as cadmium or arsenic, by promoting the vacuo-lysosomal sequestration of heavy metals. These compounds are enzymatically synthesized from reduced glutathione (GSH) and related thiols in a gamma-glutamylcysteinyltranspeptidation reaction catalyzed by phytochelatin synthase (PCS)) [Olsson 2017]
Expression in Chlamydomonas acidophila: up-regulated (the PCS gene in Chlamydomonas acidophila shows very strong induction by cadmium) [Olsson 2017]
Source tissue in Chlamydomonas acidophila: the cells are grown in the presence of the antibiotics vancomycin, cefotaxime, and chloramphenicol [Olsson 2017]
Cloning in Chlamydomonas acidophila: gene CaPCS1, DNA and amino acid sequence determination and analysis, sequence comparisons, phylogenetic analysis, genotyping, recombinant expression in Escherichia coli improves the cadmium resistance of the bacteria, quantitative RT-PCR enzyme expression analysis [Olsson 2017]; gene CaPCS2, DNA and amino acid sequence determination and analysis, sequence comparisons, phylogenetic analysis, genotyping, recombinant expression in Escherichia coli improves the cadmium resistance of the bacteria, quantitative RT-PCR enzyme expression analysis [Olsson 2017]
Names used in Chlamydomonas acidophila: CaPCS1 [Olsson 2017]; CaPCS2 [Olsson 2017]; PCS [Olsson 2017]; phytochelatin synthase [Olsson 2017]

Protein in Nitella mucronata: collected from freshwater springs located in Parma surroundings (Italy) in April-May 2014/15/16 [Fontanini 2018]
Metals and ions in Nitella mucronata: Cd2+ (activates) [Fontanini 2018]; Fe2+ (activates) [Fontanini 2018]; Fe3+ (activates) [Fontanini 2018]; neither in vivo nor in vitro exposure to Zn2+ results in PCS activation, while Fe(II)/(III) and Cd2+ are able to activate enzyme PCS in vitro, as well as to induce phytochelatin (PC) accumulation in vivo. The enzyme activity depends on divalent cations, overview [Fontanini 2018]
Function in Nitella mucronata: physiological function (analysis of the possible involvement of the enzyme in the homeostasis of metallic micronutrients, and its role in the detoxification of non-essential metals, such as Cd2+. Neither in vivo nor in vitro exposure to Zn results in PCS activation and significant phytochelatin (PC) biosynthesis, while Fe(II)/(III) and Cd2+ are able to activate enzyme PCS in vitro, as well as to induce PC accumulation in vivo. Function of enzyme PCS and phytochelatins in managing Fe homeostasis in the carophyte Nitella mucronata) [Fontanini 2018]
Subunits in Nitella mucronata: x * 40000, SDS-PAGE [Fontanini 2018]
Temperature optimum in Nitella mucronata: 35 °C (assay at) [Fontanini 2018]
pI in Nitella mucronata: 4.8-4.9 (isoelectric focusing) [Fontanini 2018]
Names used in Nitella mucronata: PCS [Fontanini 2018]; phytochelatin synthase [Fontanini 2018]

Protein in Nostoc sp.: PCC7120 [Tsuji 2005]
Substrates and products in Nostoc sp.: glutathione + [Glu(-Cys)]n-Gly -> Gly + [Glu(-Cys)]n+1-Gly [Tsuji 2005]
Metals and ions in Nostoc sp.: Cd2+ (required, 0.5 mM) [Tsuji 2005]
Cloning in Nostoc sp.: expressed in Escherichia coli BL21(DE3) cells [Tsuji 2005]
Purification in Nostoc sp.: DEAE-Toyopearl column chromatography and HiTrap SP column chromatography [Tsuji 2005]; recombinant enzyme [Tsuji 2005]
Names used in Nostoc sp.: NsPCS [Tsuji 2005]; PC synthase [Tsuji 2005]; PCS [Tsuji 2005]; phytochelatin synthase [Tsuji 2005]

Protein in Nelumbo nucifera: sacred lotus, cultivar Donghe [Liu 2012]
Function in Nelumbo nucifera: physiological function (the enzyme is involved in the response of Nelumbo nucifera to cadmium stress) [Liu 2012]
Expression in Nelumbo nucifera: up-regulated (the expression of the enzyme in leaves of Nelumbo nucifera is dramatically increased in response to cadmium (0.4 mM) treatment. In the root, enzyme expression initially raises slightly after exposure to Cd, but falls back after 1 h. When exposed to cadmium (0.1 mM) stress, Arabidopsis transgenic plants heterologous expressing the enzyme accumulate more cadmium when compared with wild type) [Liu 2012]
Source tissue in Nelumbo nucifera: leaf [Liu 2012]; root [Liu 2012]
Subunits in Nelumbo nucifera: x * 125480, calculated from amino acid sequence [Liu 2012]
Molecular weight in Nelumbo nucifera: 125480 Da (x * 125480, calculated from amino acid sequence) [Liu 2012]
Cloning in Nelumbo nucifera: expressed in Arabidopsis thaliana via transformation with Agrobacterium tumefaciens strain EHA105 [Liu 2012]
Names used in Nelumbo nucifera: PCS1 [Liu 2012]; phytochelatin synthase1 [Liu 2012]

Protein in Arabidopsis halleri: F1KLT6, Q56VL5 (F1KLT6: isoform PCS2; Q56VL5: isoform PCS1) [Meyer 2011]
Substrates and products in Arabidopsis halleri: glutathione + [Glu(-Cys)]n-Gly -> Gly + [Glu(-Cys)]n+1-Gly [Meyer 2011]
Metals and ions in Arabidopsis halleri: Cd2+ (Cd2+ activates the enzyme. Extremely efficient alternative cadmium sequestration pathways in leaves of cadmium hyperaccumulators prevent activation of phytochelatin synthase by cadmium ions) [Meyer 2011]
Function in Arabidopsis halleri: physiological function (the enzyme is involved in cellular cadmium tolerance) [Meyer 2011]
Subunits in Arabidopsis halleri: x * 54000, calculated from amino acid sequence [Meyer 2011]
Molecular weight in Arabidopsis halleri: 54000 Da (x * 54000, calculated from amino acid sequence) [Meyer 2011]
Cloning in Arabidopsis halleri: expressed in Saccharomyces cerevisiae strain BY4741 [Meyer 2011]
Names used in Arabidopsis halleri: PCS1 (isoform) [Meyer 2011]; PCS2 (isoform) [Meyer 2011]; phytochelatin synthase [Meyer 2011]

Protein in Nostoc sp. PCC 7120 = FACHB-418: alr0975 (Q8YY76) (SAG 25.82, UTEX 2576, i.e. Anabaena sp. PCC 7120) [Chaurasia 2017]
Natural substrates and products in Nostoc sp. PCC 7120 = FACHB-418: glutathione + [Glu(-Cys)]n-Gly -> Gly + [Glu(-Cys)]n+1-Gly [Chaurasia 2017]
Function in Nostoc sp. PCC 7120 = FACHB-418: physiological function (role of of enzyme PCS in abiotic stress tolerance) [Chaurasia 2017]
Variants in Nostoc sp. PCC 7120 = FACHB-418: an extra copy of phytochelatin-encoding gene phytochelatin synthase (pcs) is constitutively expressed in Anabaena sp. strain PCC7120 (An7120), an integrative expression vector pFPN is used for incorporating a cassette of genes for genomic integration and expression. Comparative growth behavior of wild-type strain and overexpressed strain AnFPN-pcs under LC50 doses of UV-B, salt, heat, copper, carbofuran, and cadmium resulted in decrement in specific growth rate by 26, 21, 27, 13, 30, and 17%, respectively, in An7120 compared to AnFPN-pcs thereby suggesting that the transformed cyanobacterium AnFPN-pcs has developed tolerance and hence shows better growth performances under different abiotic stresses. Comparison of differentially expressed proteins in An7120 and AnFPN-pcs, and dynamics of differentially expressed proteins in An7120 and AnFPN-pcs, overview [Chaurasia 2017]
pH optimum in Nostoc sp. PCC 7120 = FACHB-418: 8 (assay at) [Chaurasia 2017]
Temperature optimum in Nostoc sp. PCC 7120 = FACHB-418: 37 °C (assay at) [Chaurasia 2017]
Cloning in Nostoc sp. PCC 7120 = FACHB-418: gene alr0975 or pcs, DNA and amino acid sequence determination and analysis, recombinant expression in Escherichia coli strain DH5alpha, and functional constitutive overexpression in Anabaena sp. strain PCC 7120, semiquantitative RT-PCR enzyme expression analysis [Chaurasia 2017]
Names used in Nostoc sp. PCC 7120 = FACHB-418: alr0975 [Chaurasia 2017]; PCS [Chaurasia 2017]; phytochelatin synthase [Chaurasia 2017]

Protein in Pteris vittata: PCS1 (Q4QY91) [Dong 2005, Clemens 2006]
Substrates and products in Pteris vittata: glutathione + [Glu(-Cys)]n-Gly -> Gly + [Glu(-Cys)]n+1-Gly [Clemens 2006]
Metals and ions in Pteris vittata: Cd2+ [Clemens 2006]
Source tissue in Pteris vittata: leaf [Dong 2005]
Molecular weight in Pteris vittata: 56900 Da (calculated from sequence of cDNA) [Dong 2005]
Cloning in Pteris vittata: expressed in Saccharomyces cerevisiae [Dong 2005]
Names used in Pteris vittata: PCS [Dong 2005, Clemens 2006]; phytochelatin synthase [Dong 2005, Clemens 2006]; PC synthase [Clemens 2006]

Protein in Cynodon dactylon: cultivar Goldensun [Li 2006]
Metals and ions in Cynodon dactylon: Cd2+ (activation) [Li 2006]; Co2+ (activation) [Li 2006]; Cu2+ (activation) [Li 2006]
Source tissue in Cynodon dactylon: leaf [Li 2006]; root [Li 2006]
Cloning in Cynodon dactylon: expressed in Nicotiana tabacum and Saccharomyces cerevisiae [Li 2006]
Names used in Cynodon dactylon: PCS [Li 2006]; phytochelatin synthase [Li 2006]

Protein in Dunaliella acidophila: collected from water samples taken in 2010 at the RICHI sampling station of Rio Tinto (SW Spain) [Olsson 2017]
Function in Dunaliella acidophila: evolution (genes encoding phytochelatin synthases have been found in all vascular plants as well as some algae, fungi, diatoms and invertebrates. Horizontal gene transfer of phytochelatin synthases from bacteria to extremophilic green algae. A detailed phylogenetic analysis gives insight into the complicated evolutionary history of PCS genes and provides evidence for multiple horizontal gene transfer events from bacteria to eukaryotes within the gene family. A separate subgroup containing PCS-like genes within the PCS gene family is not supported since the PCS genes are monophyletic only when the PCS-like genes are included. Genotyping, overview) [Olsson 2017]; physiological function (phytochelatins (PCs) mediate high-affinity binding and contribute to detoxification of heavy metal ions and metalloids, such as cadmium or arsenic, by promoting the vacuolysosomal sequestration of heavy metals. These compounds are enzymatically synthesized from reduced glutathione (GSH) and related thiols in a gamma-glutamylcysteinyltranspeptidation reaction catalyzed by phytochelatin synthase (PCS)) [Olsson 2017]
Expression in Dunaliella acidophila: the PCS gene in Dunaliella acidophila is not induced by cadmium, most likely due to gene duplication [Olsson 2017]
Source tissue in Dunaliella acidophila: the cells are grown in ARTII medium [Olsson 2017]
Cloning in Dunaliella acidophila: gene DaPCS1, DNA and amino acid sequence determination and analysis, sequence comparisons, phylogenetic analysis, genotyping, recombinant expression in Escherichia coli, quantitative RT-PCR enzyme expression analysis [Olsson 2017]
Names used in Dunaliella acidophila: DaPCS1 [Olsson 2017]; PCS [Olsson 2017]; phytochelatin synthase [Olsson 2017]

References:
[Nakazawa 2002] Nakazawa, R.; Kato, H.; Kameda, Y.; Takenaga, H. Optimum assay conditions of the activity of phytochelatin synthase from tobacco cells (2002), Biol. Plant., 45, 311-313.
[Clemens 2001] Clemens, S.; Schroeder, J.I.; Degenkolb, T. Caenorhabditis elegans expresses a functional phytochelatin synthase (2001), Eur. J. Biochem., 268, 3640-3643.
[Vatamaniuk 2001] Vatamaniuk, O.K.; Bucher, E.A.; Ward, J.T.; Rea, P.A. A new pathway for heavy metal detoxification in animals. Phytochelatin synthase is required for cadmium tolerance in Caenorhabditis elegans (2001), J. Biol. Chem., 276, 20817-20820.
[Chen 1997] Chen, J.; Zhou, J.; Goldsbrough, P.B. Characterization of phytochelatin synthase from tomato (1997), Physiol. Plant., 101, 165-172.
[Heiss 2003] Heiss, S.; Wachter, A.; Bogs, J.; Cobbett, C.; Rausch, T. Phytochelatin synthase (PCS) protein is induced in Brassica juncea leaves after prolonged Cd exposure (2003), J. Exp. Bot., 54, 1833-1839.
[Tsuji 2005] Tsuji, N.; Nishikori, S.; Iwabe, O.; Matsumoto, S.; Shiraki, K.; Miyasaka, H.; Takagi, M.; Miyamoto, K.; Hirata, K. Comparative analysis of the two-step reaction catalyzed by prokaryotic and eukaryotic phytochelatin synthase by an ion-pair liquid chromatography assay (2005), Planta, 222, 181-191.
[Dong 2005] Dong, R.; Formentin, E.; Losseso, C.; Carimi, F.; Benedetti, P.; Terzi, M.; Schiavo, F.L. Molecular cloning and characterization of a phytochelatin synthase gene, PvPCS1, from Pteris vittata L (2005), J. Ind. Microbiol. Biotechnol., 32, 527-533.
[Li 2006] Li, J.; Guo, J.; Xu, W.; Ma, M. Enhanced cadmium accumulation in transgenic tobacco expressing the phytochelatin synthase gene of Cynodon dactylon L (2006), J. Integr. Plant Biol., 48, 928-937.
[Clemens 2006] Clemens, S. Evolution and function of phytochelatin synthases (2006), J. Plant Physiol., 163, 319-332.
[Wojas 2008] Wojas, S.; Clemens, S.; Hennig, J.; Sklodowska, A.; Kopera, E.; Schat, H.; Bal, W.; Antosiewicz, D.M. Overexpression of phytochelatin synthase in tobacco: distinctive effects of AtPCS1 and CePCS genes on plant response to cadmium (2008), J. Exp. Bot., 59, 2205-2219.
[Liu 2012] Liu, Z.; Gu, C.; Chen, F.; Yang, D.; Wu, K.; Chen, S.; Jiang, J.; Zhang, Z. Heterologous expression of a Nelumbo nucifera phytochelatin synthase gene enhances cadmium tolerance in Arabidopsis thaliana (2012), Appl. Biochem. Biotechnol., 166, 722-734.
[Chang 2012] Chang, Y.; Li, H.; Cong, Y.; Lin, J.; Sheng, B. Characterization and Expression of a phytochelatin synthase gene in birch-leaf pear (Pyrus betulaefolia Bunge) (2012), Plant Mol. Biol. Rep., 30, 1329-1337.
[Meyer 2011] Meyer, C.L.; Peisker, D.; Courbot, M.; Craciun, A.R.; Cazale, A.C.; Desgain, D.; Schat, H.; Clemens, S.; Verbruggen, N. Isolation and characterization of Arabidopsis halleri and Thlaspi caerulescens phytochelatin synthases (2011), Planta, 234, 83-95.
[Garcia-Garcia 2014] Garcia-Garcia, J.D.; Girard, L.; Hernandez, G.; Saavedra, E.; Pardo, J.P.; Rodriguez-Zavala, J.S.; Encalada, R.; Reyes-Prieto, A.; Mendoza-Cozatl, D.G.; Moreno-Sanchez, R. Zn-bis-glutathionate is the best co-substrate of the monomeric phytochelatin synthase from the photosynthetic heavy metal-hyperaccumulator Euglena gracilis (2014), Metallomics, 6, 604-616.
[Bellini 2020] Bellini, E.; Maresca, V.; Betti, C.; Castiglione, M.R.; Fontanini, D.; Capocchi, A.; Sorce, C.; Borso, M.; Bruno, L.; Sorbo, S.; Basile, A.; Sanita di Toppi, L. The moss Leptodictyum riparium counteracts severe cadmium stress by activation of glutathione transferase and phytochelatin synthase, but slightly by phytochelatins (2020), Int. J. Mol. Sci., 21, 1583 .
[Olsson 2017] Olsson, S.; Penacho, V.; Puente-Sanchez, F.; Diaz, S.; Gonzalez-Pastor, J.E.; Aguilera, A. Horizontal gene transfer of phytochelatin synthases from bacteria to extremophilic green algae (2017), Microb. Ecol., 73, 50-60 .
[Park 2019] Park, H.C.; Hwang, J.E.; Jiang, Y.; Kim, Y.J.; Kim, S.H.; Nguyen, X.C.; Kim, C.Y.; Chung, W.S. Functional characterisation of two phytochelatin synthases in rice (Oryza sativa cv. Milyang 117) that respond to cadmium stress (2019), Plant Biol., 21, 854-861 .
[Das 2017] Das, N.; Bhattacharya, S.; Bhattacharyya, S.; Maiti, M.K. Identification of alternatively spliced transcripts of rice phytochelatin synthase 2 gene OsPCS2 involved in mitigation of cadmium and arsenic stresses (2017), Plant Mol. Biol., 94, 167-183 .
[Fontanini 2018] Fontanini, D.; Andreucci, A.; Ruffini Castiglione, M.; Basile, A.; Sorbo, S.; Petraglia, A.; Degola, F.; Bellini, E.; Bruno, L.; Varotto, C.; Sanita di Toppi, L. The phytochelatin synthase from Nitella mucronata (Charophyta) plays a role in the homeostatic control of iron(II)/(III) (2018), Plant Physiol. Biochem., 127, 88-96 .
[Chaurasia 2017] Chaurasia, N.; Mishra, Y.; Chatterjee, A.; Rai, R.; Yadav, S.; Rai, L.C. Overexpression of phytochelatin synthase (pcs) enhances abiotic stress tolerance by altering the proteome of transformed Anabaena sp. PCC 7120 (2017), Protoplasma, 254, 1715-1724 .